Organism: Homo sapiens
Source: PanglaoDB, cell type

Members (34):
- AHR, ANXA5, CCL20, CTSD, CTSH, CXCL16, CYBA, EHF, FABP5, FOSL2, FOXP4, GJB2, GP2, IRF2, IRF6, MARCKSL1, MFGE8, MIER3, MTF1, NFIB, NFIC, ONECUT2, P27784, P51670, PGLYRP1, Q3US17, Q60854, RAC2, RELB, SOX8, SPIB, TMPRSS2, TNFAIP2, TULP4

Category: Microfold cells